Pathway figure: Hypoxia Reduces Arylsulfatase B Activity and Silencing Arylsulfatase B Replicates and Mediates the Effects of Hypoxia.
Paper: Hypoxia Reduces Arylsulfatase B Activity and Silencing Arylsulfatase B Replicates and Mediates the Effects of Hypoxia. Sumit Bhattacharyya, et al. PLoS One. 2012;7(3):e33250. PMC3302843, F10
Automatic matches of the figure's words to Homo sapiens gene names (unchecked): ARSB, HIF1A, COL1A1, HMOX1, PLAU

Caption: Normoxic and hypoxic conditions lead to differences in signaling, attributable to reduced ARSB activity leading to increase in chondroitin-4-sulfation, reduced galectin-3 binding to the more highly sulfated C4S, increased nuclear translocalization of galectin-3, and increased transcriptional events in association with activation of AP-1, including increased expression of HIF-1α. [ARSB = arylsulfatase B; FGE = formylglycine (oxoalanine) generating enzyme; C4S = chondroitin-4-sulfate].
